Pathway figure: Hedgehog signaling activation in TNBC: interplay of ligand‐dependent and ligand‐independent mechanisms
Paper: The hedgehog pathway in triple‐negative breast cancer. Joyce G. Habib, et al. Cancer Med. 2016 Oct;5(10):2989-3006. PMC5083752, F3
Text mining of the figure suggests these Homo sapiens genes: IHH, HIF1A, SMO, FOXC1, SMAD3, SHH, NRP2, BMI1
Text mining of the figure suggests these Mus musculus genes: Ihh, Hif1a, Smo, Foxc1, Smad3, Shh, ras, ag, Nrp2, Nrp
